Reaction: UDP + N-Acetyl-beta-D-mannosaminuronosyl-(1->4)-N-acetyl-alpha-D-glucosaminyl-diphospho-ditrans,octacis-undecaprenol = UDP-N-acetyl-alpha-D-mannosaminouronate + N-Acetyl-D-glucosaminyldiphosphoundecaprenol
Mass and charge balanced.
Compounds:
- UDP (MNXM1102128; chebi:58223), C9H11N2O12P2, charge -3, SMILES O=C1C=CN([C@@H]2O[C@H](COP(=O)([O-])OP(=O)([O-])[O-])[C@@H](O)[C@H]2O)C(=O)N1
- N-Acetyl-beta-D-mannosaminuronosyl-(1->4)-N-acetyl-alpha-D-glucosaminyl-diphospho-ditrans,octacis-undecaprenol (MNXM1371448; keggC:C20497), C71H116N2O18P2, charge 0, SMILES CC(=O)N[C@@H]1[C@H](O[C@H]2[C@H](O)[C@@H](NC(C)=O)[C@@H](OP(=O)(O)OP(=O)(O)OC/C=C(/C)CC/C=C(/C)CC/C=C(/C)CC/C=C(/C)CC/C=C(/C)CC/C=C(/C)CC/C=C(/C)CC/C=C(/C)CC/C=C(\C)CC/C=C(\C)CCC=C(C)C)O[C@@H]2CO)O[C@H](C(=O)O)[C@@H](O)[C@@H]1O
- UDP-N-acetyl-alpha-D-mannosaminouronate (MNXM1105744; chebi:70731), C17H22N3O18P2, charge -3, SMILES CC(=O)N[C@@H]1[C@@H](OP(=O)([O-])OP(=O)([O-])OC[C@H]2O[C@@H](N3C=CC(=O)NC3=O)[C@H](O)[C@@H]2O)O[C@H](C(=O)[O-])[C@@H](O)[C@@H]1O
- N-Acetyl-D-glucosaminyldiphosphoundecaprenol (MNXM1363752; keggC:C01289), C63H105NO12P2, charge 0, SMILES CC(=O)N[C@H]1[C@@H](OP(=O)(O)OP(=O)(O)OC/C=C(/C)CC/C=C(/C)CC/C=C(/C)CC/C=C(/C)CC/C=C(/C)CC/C=C(/C)CC/C=C(/C)CC/C=C(/C)CC/C=C(\C)CC/C=C(\C)CCC=C(C)C)O[C@H](CO)[C@@H](O)[C@@H]1O

The same reaction in each source database:
- KEGG: UDP-N-acetyl-D-mannosaminouronate + N-Acetyl-D-glucosaminyldiphosphoundecaprenol <=> N-Acetyl-beta-D-mannosaminuronosyl-(1->4)-N-acetyl-alpha-D-glucosaminyl-diphospho-ditrans,octacis-undecaprenol + UDP

Names: UDP-N-acetyl-alpha-D-mannosaminouronate:lipid I N-acetyl-alpha-D-mannosaminouronosyltransferase; lipopolysaccharide N-acetylmannosaminouronosyltransferase
EC numbers: 2.4.1.180 (lipopolysaccharide N-acetylmannosaminouronosyltransferase)
Source identifiers: KEGG R04477
MetaNetX MNXR198274
